Compound: 1,2,3,4-Tetrachlorobenzene
KEGG compound C18236

Properties:
- Formula: C6H2Cl4
- Exact mass: 213.8911
- Mol weight: 215.89

Reactions:
- 1,2,3,4-Tetrachlorobenzene + Oxygen + NADH + H+ <=> cis-Chlorobenzene dihydrodiol + NAD+ (R09130, EC 1.14.12.-)
- 1,2,3,4-Tetrachlorobenzene + Oxygen + NADPH + H+ <=> cis-Chlorobenzene dihydrodiol + NADP+ (R09131, EC 1.14.12.-)

Pathways:
- Chlorocyclohexane and chlorobenzene degradation (map00361)
- Microbial metabolism in diverse environments (map01120)
- Degradation of aromatic compounds (map01220)

Cross-references:
- CAS: 634-66-2
- PubChem: 103061418
